Organism: Homo sapiens

Regulation collected from pathway and interaction resources:
BMP2 (Bone morphogenetic protein 2) activates [this gene product] [CellCall, CellTalkDB, DLRP, EMBRACE, Fantom5, Guide2Pharma, HINT, HPMR, HPRD, Lit-BM-17, Ramilowski2015, STRING, UniProt, Wang, connectomeDB2020, iTALK, scConnect; PMID 12700180, 15064755, 7811286, 9872992, 10712517, 18070108, 19229295]
BMP7 (Bone morphogenetic protein 7) activates [this gene product] [CellCall, CellTalkDB, Cui2007, DLRP, EMBRACE, Fantom5, Guide2Pharma, HINT, HPMR, HPRD, Ramilowski2015, STRING, UniProt, Wang, connectomeDB2020, iTALK, scConnect; PMID 106311828605097, 15621726, 18070108, 8006002, 8605097, 10631182, 86]
GDF5 (Growth/differentiation factor 5) activates [this gene product] [CellCall, CellTalkDB, EMBRACE, Fantom5, HINT, HPMR, HPRD, IntAct, Lit-BM-17, Ramilowski2015, SIGNOR, STRING, UniProt, Wang, connectomeDB2020, iTALK; PMID 11282024, 15569154, 8702914, 16127465, 19229295, 9525338, 15890363]
BMPR2 (Bone morphogenetic protein receptor type-2) activates [this gene product] [HPRD, SIGNOR, SignaLink3, Wang; PMID 10712517, 18756288, 16446785, 21071413, 23331499, 7791754]
BMP15 (Bone morphogenetic protein 15) activates [this gene product] [CellTalkDB, DLRP, Fantom5, HPMR, HPRD, Ramilowski2015, STRING, UniProt, Wang, connectomeDB2020, iTALK; PMID 1204491412419820, 15621726, 12419820, 12, 12044914]
AMHR2 (Anti-Muellerian hormone type-2 receptor) activates [this gene product] [HPRD, SIGNOR, SignaLink3; PMID 11420127, 14746809, 16446785, 23331499]
BMP4 (Bone morphogenetic protein 4) activates [this gene product] [CellCall, CellTalkDB, DLRP, EMBRACE, Fantom5, Guide2Pharma, HPMR, HPRD, Ramilowski2015, STRING, UniProt, Wang, connectomeDB2020, iTALK, scConnect; PMID 11282024, 7811286, 8006002, 8702914]
BMP10 (Bone morphogenetic protein 10) activates [this gene product] [CellTalkDB, Cui2007, DLRP, EMBRACE, Guide2Pharma, Ramilowski2015, UniProt, Wang, connectomeDB2020, iTALK, scConnect; PMID 15621726, 31127068, 16049014]
BMP6 (Bone morphogenetic protein 6) activates [this gene product] [CellCall, CellTalkDB, DLRP, EMBRACE, Fantom5, Guide2Pharma, HPRD, Ramilowski2015, STRING, UniProt, Wang, connectomeDB2020, iTALK, scConnect; PMID 10504300, 11401330, 11]
SMAD6 (SMAD family member 6) activates [this gene product] [HPRD, SignaLink3; PMID 15761153, 10564272, 23331499]
SMAD7 (SMAD family member 7) activates [this gene product] [HPRD, SignaLink3; PMID 15761153, 10564272, 23331499]
ACVR2B (Activin receptor type-2B) activates [this gene product] [SignaLink3; PMID 16446785, 23331499]
BAMBI (BMP and activin membrane-bound inhibitor homolog) activates [this gene product] [SignaLink3; PMID 10519551, 23331499]
ROR2 (Tyrosine-protein kinase transmembrane receptor ROR2) activates [this gene product] [SignaLink3; PMID 15569154, 23331499]
AMH (Anti-Muellerian hormone) activates [this gene product] [CellCall, Cellinker, Guide2Pharma, scConnect; PMID 11420127]
BMP1 (Bone morphogenetic protein 1) acts on [this gene product] [CellTalkDB; PMID 15621726]
BMP3 (Bone morphogenetic protein 3) acts on [this gene product] [CellTalkDB, DLRP, iTALK; PMID 13678778]
BMP8A (Bone morphogenetic protein 8A) activates [this gene product] [CellCall, CellTalkDB, Guide2Pharma, UniProt, scConnect; PMID 15621726]
BMPR1A (Bone morphogenetic protein receptor type-1A) activates [this gene product] [Cui2007, HPRD, PhosphoPoint, SIGNOR, Wang; PMID 10712517]
CDK14 (Cyclin-dependent kinase 14) acts on [this gene product] [HPRD, PhosphoPoint; PMID 15761153]
CDK4 (Cyclin-dependent kinase 4) acts on [this gene product] [HPRD, PhosphoPoint; PMID 15761153]
FST (Follistatin) acts on [this gene product] [CellTalkDB, EMBRACE, Fantom5, STRING, iTALK; PMID 32196115]
GDF11 (Growth/differentiation factor 11) acts on [this gene product] [CellTalkDB, UniProt; PMID 32196115]
GDF6 (Growth/differentiation factor 6) acts on [this gene product] [CellCall, CellTalkDB, EMBRACE, Fantom5, HPRD, Ramilowski2015, UniProt, connectomeDB2020, iTALK; PMID 9525338]
GDF9 (Growth/differentiation factor 9) activates [this gene product] [CellTalkDB, Cellinker, EMBRACE, Fantom5, Guide2Pharma, HPRD, Ramilowski2015, connectomeDB2020, iTALK, scConnect; PMID 12135884]
NOG (Noggin) inhibits [this gene product] [SIGNOR; PMID 22298955]
OXSR1 (Serine/threonine-protein kinase OSR1) acts on [this gene product] [HPRD, PhosphoPoint; PMID 15761153]
PAK1 (Serine/threonine-protein kinase PAK 1) acts on [this gene product] [HPRD, PhosphoPoint; PMID 15761153]
RGMA (Repulsive guidance molecule A) acts on [this gene product] [CellTalkDB, EMBRACE, Fantom5, STRING, Wang, iTALK; PMID 32196115]
RGMB (Repulsive guidance molecule B) acts on [this gene product] [CellTalkDB, EMBRACE, Fantom5, STRING, Wang, iTALK; PMID 32196115]
STK35 (Serine/threonine-protein kinase 35) acts on [this gene product] [HPRD, PhosphoPoint; PMID 15761153]
TGFBR1 (TGF-beta receptor type-1) acts on [this gene product] [HPRD, PhosphoPoint; PMID 11420127]
UBA52 (Ubiquitin-ribosomal protein eL40 fusion protein) acts on [this gene product] [Fantom5, HPRD, iTALK; PMID 15761153]
Signalling regulators without a cited paper, each acts on [this gene product]: BCR, MAP2K3, MKNK2, UHMK1 [PhosphoPoint]
Signalling regulators without a cited paper, each activates [this gene product]: BMP5 [CellCall, CellTalkDB, Cui2007, DLRP, EMBRACE, Guide2Pharma, UniProt, Wang, iTALK, scConnect]; BMP8B [CellCall, CellTalkDB, DLRP, Guide2Pharma, UniProt, iTALK, scConnect]; GDF1, GDF10, GDF2, GDF3, GDF7 [Guide2Pharma, scConnect]
FOXP3 (Forkhead box protein P3) regulates transcription of [this gene product] [HTRIdb; PMID 20554955]
hsa-miR-125b targets the mRNA of [this gene product] [miR2Disease, miRTarBase, miRecords; PMID 19738052, 28214897]
hsa-miR-136* targets the mRNA of [this gene product] [miRTarBase; PMID 38851743]
hsa-miR-22-3p targets the mRNA of [this gene product] [miRTarBase; PMID 24163368]

Intercellular roles and location: adhesion, cell adhesion, cell surface, extracellular, intracellular, plasma membrane, plasma membrane transmembrane, receptor, transmembrane
SignaLink pathways: TGF; WNT

Target: BMPR1B
Identifier: O00238
Protein name: Bone morphogenetic protein receptor type-1B